Organism: Homo sapiens

Steps in order:

Step 1. Binding
Equation: cytokine receptor_p [plasma membrane (integral to plasma membrane)] + SOCS3 [plasma membrane (extrinsic to internal side of plasma membrane)] + SOCS3 [plasma membrane (extrinsic to internal side of plasma membrane)] => cytokine receptor:SOCS3 [plasma membrane]
Where:
  cytokine receptor_p = complex of cytokine receptor_p {phosphorylated}, cytokine receptor_p {phosphorylated}
  SOCS3: any of SOCS3
  cytokine receptor:SOCS3 = complex of SOCS3, SOCS3, cytokine receptor_p
PMID: 14607831, 15541651
Leads to: step 2

Step 2. Ubiquitination
Equation: cytokine receptor_p {phosphorylated} => cytokine receptor_p_Ub {ubiquitinated, phosphorylated}
Takes place in: plasma membrane (integral to plasma membrane)
Enzyme or catalyst: SOCS3 [plasma membrane (extrinsic to internal side of plasma membrane)]
Where:
  cytokine receptor_p_Ub: family of Homo sapiens IFNAR2, IFNAR1, IL10RB, IL1RAP, MPL, IL15RA, CNTFR, CSF2RA, CSF2RB, IL13RA1, IL2RG, IL7R, IFNGR2, CXCR2, CXCR1, IL10RA, IL17RA, IL1R1, IL2RB, IL12RB2, EPOR, IL5RA, IL12RB1, IL6R, IL13RA2, OSMR, GHR, IL3RA, LEPR, LIFR, IL2RA, IL9R, IL18R1, PRLR, IL6ST, IL4R, IL1R2, IFNGR1, CSF3R; Drosophila melanogaster dome
PMID: 15541651
Leads to: step 3

Step 3. Proteasome degradation
Equation: cytokine receptor_p_Ub {ubiquitinated, phosphorylated} => (degraded)
Takes place in: plasma membrane (integral to plasma membrane)
Enzyme or catalyst: 26S proteasome [cytosol]
PMID: 15541651

Participating genes (40): CNTFR, CSF2RA, CSF2RB, CSF3R, CXCR1, CXCR2, EPOR, GHR, IFNAR1, IFNAR2, IFNGR1, IFNGR2, IL10RA, IL10RB, IL12RB1, IL12RB2, IL13RA1, IL13RA2, IL15RA, IL17RA, IL18R1, IL1R1, IL1R2, IL1RAP, IL2RA, IL2RB, IL2RG, IL3RA, IL4R, IL5RA, IL6R, IL6ST, IL7R, IL9R, LEPR, LIFR, MPL, OSMR, PRLR, SOCS3
Drosophila melanogaster genes: dome

These steps make up the pathway: Cytokine receptor degradation signaling ( JAK-STAT pathway and regulation pathway Diagram )
INOH (Pathway Commons 12) MI0017996

PMID: 15541651